Nimustine
Mus musculus, Comparative Toxicogenomics Database, MeSH D015376

Interactions in context:
- CASP1 results in increased susceptibility to Nimustine (PMID 9491796)
- MGMT gene mutant form results in increased susceptibility to Nimustine (PMID 11023546)
